Organism: Mus musculus
Source: miRTarBase
Content: experimentally tested microRNA to target interactions; genes are those of the organism named

Repressed targets with strong evidence (9):
- Ctbp2 (C-terminal binding protein 2): Luciferase reporter assay; PMID 27527066
- Foxo3 (forkhead box O3): Western blot; Immunohistochemistry, qRT-PCR, Western blot; PMID 22582938, 21102518
- Myod1 (myogenic differentiation 1): ChIP, Immunohistochemistry, Luciferase reporter assay, qRT-PCR, Western blot; PMID 26234681
- Tlr4 (toll-like receptor 4): Luciferase reporter assay, qRT-PCR, Western blot; PMID 27788822
- Clic5 (chloride intracellular channel 5): Immunoblot, Luciferase reporter assay, qRT-PCR (site AGAGGGAAGCAAUAUUGAUGCCAA); PMID 22889583
- Tbx1 (T-box 1): Luciferase reporter assay, qRT-PCR; PMID 22381690
- Akt1 (Akt serine/threonine kinase 1): Luciferase reporter assay; PMID 27527066
- Fbxw7 (F-box and WD-40 domain protein 7): ChIP-seq, Luciferase reporter assay, qRT-PCR (site UUUUUUCUUUUUUUUUUUUGCCAAC, UUUUUUUUUGCCAACCAUUGCCAAU); PMID 23823476
- Rasa1 (RAS p21 protein activator 1): Luciferase reporter assay, RNA-seq (site AUGUCUCCUUUGCUCUUGCCAAA//UUUCAGUAUAUCCAAUUGCCAAA); PMID 37801856

Weak evidence from HITS-CLIP, PMID 21258322 (3):
Slc14a2 Phc3 Zfp287

Weak evidence from HITS-CLIP, PMID 23142080 (8):
- Srrm1 (serine/arginine repetitive matrix 1)
- Chst1 (carbohydrate sulfotransferase 1)
- Foxq1 (forkhead box Q1)
- Jkamp (JNK1/MAPK8-associated membrane protein)
- Fndc3b (fibronectin type III domain containing 3B)
- Bicd1 (BICD cargo adaptor 1)
- Gabra1 (gamma-aminobutyric acid type A receptor subunit alpha 1)
- Ikzf1 (IKAROS family zinc finger 1)

microRNA: mmu-miR-182-5p
